Pathway figure: IFP35 Is a Relevant Factor in Innate Immunity, Multiple Sclerosis, and Other Chronic Inflammatory Diseases: A Review
Paper: IFP35 Is a Relevant Factor in Innate Immunity, Multiple Sclerosis, and Other Chronic Inflammatory Diseases: A Review. Roberto De Masi, et al. Biology (Basel). 2021 Dec;10(12):1325. PMC8698480, F3
Automatic matches of the figure's words to Homo sapiens gene names (unchecked): IFI35, IFNAR2, JAK1, JAK2, JAK3, TYK2, SOAT1, STAT1, STAT2, STAT3, STAT4, STAT6, STAT5A, STAT5B, IFNAR1, TRIM69, TICAM1, IKBKE, CHUK, IKBKB, IKBKG, TBK1

Caption: Mechanistic figure of JAK-STAT and DAMPs pathways involving IFP35. In the JAK-STAT pathway, the link between type I IFN molecule (IFN-I) and its receptor (IFNAR-1/IFNAR-2) induces the ligand-dependent dimerization of intracellular subunits, rapidly activating, in turn, the associated Janus kinase (JAK) by auto phosphorylation. Then, the activated dimer of signal transducer and activator of transcription (STAT) undergoes nuclear translocation, resulting in different interferon stimulated genes (ISGs) transcription, such as 35-kDa interferon-induced protein (IFP35). In the DAMPs pathway, the extracellular IFP35 serves as a damage associate molecular pattern (DAMP) molecule, recognized by Toll like receptor 4 (TLR4). The latter utilizes both molecular adaptors MyD88 and TIR domain-containing adaptor protein inducing interferon beta (TRIF) to activate nuclear factor kappa B (NF-kB) or interferon regulatory factor (IRF), respectively. While the IRF activation upregulates IFN genes resulting in the antiviral state, the MyD88 activation leads to an interaction between NF-kB and IkB kinases (IKK complex). Then, the activated NF-kB is translocated into the nucleus where it acts as a transcription factor of various pro-inflammatory cytokine genes. This results in a pro-inflammatory response based first on the innate immune activation, and then on the adaptive one. The immune response elicitation finally increases the inflammatory demyelination and axonal loss in the central nervous system (CNS) and tissue damage in the other organ-specific chronic inflammatory diseases.
